Pathway figure: Disruption of telomerase RNA maturation kinetics precipitates disease
Paper: Disruption of telomerase RNA maturation kinetics precipitates disease. Caitlin M. Roake, et al. Mol Cell. ;74(4):688-700.e3. PMC6525023, Figure 6:
Candidate Homo sapiens genes, from OCR of the figure and alias matching: PARN, DKC1

Caption: A. A feed-forward pathway governs maturation of human telomerase RNA (Wild-type cells): hTR extended precursors mature directly or are fed into a side pathway and oligoadenylated by PAPD5. Oligoadenylated precursors may be deadenylated by PARN to form mature hTR, or destroyed by the RNA exosome. Final trimming of hTR precursor is achieved through a 3’-5’ RNA exonuclease.(PARN-KO cells): In the absence of PARN, oligoadenylated intermediates cannot robustly convert to mature hTR. There is a relative increase in oligoadenylated hTR precursors, and a loss of mature hTR.(PAPD5-KO cells): In the absence of PAPD5, fewer hTR precursors are fed into the cycle of adenylation and deadenylation, leading to rapid maturation of hTR molecules.B. The hTR H/ACA domain and dyskerin constitute a 3’ end formation module. The H/ACA domain in the presence of dyskerin promotes transcriptional termination and oligoadenylation of an extended precursor.
